Ortholog: putrescine aminotransferase
KEGG ortholog K09251
Symbol: patA
EC: 2.6.1.82

[Reactions catalysed]
- Putrescine + 2-Oxoglutarate <=> 4-Aminobutyraldehyde + L-Glutamate (R01155)
- Cadaverine + 2-Oxoglutarate <=> 5-Aminopentanal + L-Glutamate (R12214)

[Pathways]
- Lysine degradation (map00310)
- Arginine and proline metabolism (map00330)
- Metabolic pathways (map01100)
- Microbial metabolism in diverse environments (map01120)

[Modules]
- Lysine degradation, bacteria, L-lysine => succinate (M00956)

[Functional classification]
- KEGG Orthology (KO) > Brite Hierarchies > Protein families: metabolism > Amino acid related enzymes
- Enzymes > 2. Transferases > 2.6  Transferring nitrogenous groups > 2.6.1  Transaminases > 2.6.1.82  putrescine---2-oxoglutarate transaminase
- Amino acid related enzymes > Aminotransferase (transaminase) > Class III

[Genes in model organisms]
- Escherichia coli K-12 MG1655: patA

[Cross-references]
- COG: COG0160 COG4992
- GO: 0033094

[References]
- Samsonova NN et al. Molecular cloning and characterization of Escherichia coli K12 ygjG gene. BMC Microbiol 3:2 (2003) doi:10.1186/1471-2180-3-2
